Text mining of the figure suggests these Homo sapiens genes: IRF6, MAPK1, MAPK3, MAPK11, MAPK12, MAPK13, MAPK14, MAPK8, MAPK9, MAPK10, NFKB1, EPHB2, FOS, FOSB, JUN, JUNB, JUND

Caption: Representation of the noxious inflammatory cycle in CF cell: Pro-inflammatory cytokines and external stimuli, such as pathogens, activate ERK pathway and promote dissociation of NF-κB/IκB complexe leading to NF-κB activation. Retention of CFTRΔF508 in endoplasmic reticulum (ER), excessive production of reactive oxygen species (ROS) by mitochondria and alteration of ceramide levels leads to NF-κB activation, resulting in inflammation.
Paper: Mechanisms of the noxious inflammatory cycle in cystic fibrosis. Mathilde Rottner, et al. Respir Res. 2009;10(1):23-23. PMC2660284, F1
Pathway figure: NFKB/IKB complex leading to NFKB activation
